MNXR197035: thioglucosidase

Reaction: D-glucose (MNXM1364061) + (Z)-(2R)-2-hydroxy-3-butenyl-N-(sulfonatooxy)methanimidothioate (MNXM1368610) + H(+) (MNXM1) = progoitrin (MNXM731489) + H2O (WATER)
Mass and charge balanced.
EC numbers: 3.2.1.147 (thioglucosidase)

The same reaction in each source database:
- MetaCyc RXN-18218: progoitrin + H2O => (Z,3R)-2-(3-hydroxybutenyl)-thiohydroximate-O-sulfate + D-glucopyranose
- Rhea 69256: progoitrin + H2O = (Z)-(2R)-2-hydroxy-3-butenyl-N-(sulfonatooxy)methanimidothioate + D-glucose + H(+)
